Irf2bp2 (MGI:MGI:2443921)
GO-CAM causal activity model. Organism: Mus musculus.

Annotated activities:
- Irf2bp2 acts causally upstream of or within negative regulation of transcription by RNA polymerase II [GO_REF:0000008]
- Irf2bp2 has transcription corepressor activity [GO_REF:0000008]
Other statements:
- Irf2bp2 (located in nucleus) [GO_REF:0000008]